Organism: Homo sapiens
Source: CORUM
Cell line: LNCaP cell line
Purification: two hybrid; coimmunoprecipitation; chromatin immunoprecipitation assay
Reference: PMID 16027218

Subunits (2):
- AR (androgen receptor): Androgen receptor
- HIP1 (huntingtin interacting protein 1): Huntingtin-interacting protein 1

Complex: AR-HIP1 complex
One of the adaptor proteins involved in clathrin-mediated uptake, huntingtin-interacting protein 1 (HIP1), associates with the androgen receptor (AR) and reduces the rate of AR protein degradation. Moreover, HIP1 is recruited to AREs upon androgen stimulation (PMID: 17940184). The transcriptional response to androgen stimulation is enhanced in a dose-dependent manner with a maximal fourfold enhancement above the stimulatory level achieved in the absence of HIP1.
Functions: nucleus; regulation of DNA-templated transcription; response to testosterone; cellular response to steroid hormone stimulus
Drugs: Using luciferase reporter gene experiments in COS7 cells, it was shown that (the non-FDA approved drug) Mibolerone increases and bicalutamide decreases the activity of the AR-HIP1 complex (PMID: 16027218).
